HEXIM1
Type: protein
Organism: Homo sapiens
Identifier: O94992
Protein name: Protein HEXIM1

Curated causal relations that act on it:
HNRNPU (Heterogeneous nuclear ribonucleoprotein U) stabilizes HEXIM1 by post transcriptional regulation (indirect).
  Evidence (PMID 17174306): In the present study, we show that hnRNP-U specifically enhances the expression of tumor necrosis factor alpha mRNA by increasing its stability, possibly through binding to the 3' untranslated region. We also show that hnRNP-U enhances the expression of several other genes as well, including GADD45A, HEXIM1, HOXA2, IER3, NHLH2, and ZFY, by binding to and stabilizing these mRNAs.

MDM2 (E3 ubiquitin-protein ligase Mdm2) up-regulates the activity of HEXIM1 by ubiquitination.
  Evidence (PMID 19617712; Homo sapiens): Here we report that human double minute-2 protein (HDM2), a p53-specific E3 ubiquitin ligase, specifically ubiquitinates HEXIM1 through the lysine residues located within the basic region of HEXIM1. However, the HDM2-induced HEXIM1 ubiquitination does not lead to proteasome-mediated protein degradation.

LARP7 (La-related protein 7) down-regulates the activity of HEXIM1 by binding.
  Evidence (PMID 30824372; Homo sapiens, HeLa cell): To investigate whether LARP7 is part of the known 7SK RNP implicated in the regulation of transcription, co‐immunoprecipitation studies were performed using the nuclear extracts of HeLa cells (Fig 3A, lanes 1–4). Antibodies against LARP7, CDK9 and HEXIM1 efficiently precipitated 7SK RNA, whereas no RNA was found in the control (Fig 3A, lower panel, lanes 1–4). Interestingly, HEXIM1, CDK9, CYCT1 and LARP7 were present in all immunopurifications, as determined by mass spectrometry of silver‐stained gels (Fig 3A; data not shown) and western blotting. In conclusion, these experiments show that LARP7 negatively regulates not only viral but also cellular POLII class genes through the 7SK P‐TEFb system.

NPM1 (Nucleophosmin) down-regulates the activity of HEXIM1 by binding.
  Evidence (PMID 18371977; Homo sapiens, acute myeloid leukemia cell): We identified NPM as a novel HEXIM1-binding protein. NPM functioned as a negative regulator of HEXIM1. cytoplasmic localization of endogenous HEXIM1 is detected in an acute myeloid leukemia (AML) cell line containing the NPMc+ mutation, suggesting the physiological importance of HEXIM1-NPMc+ interaction.

CDK1 (Cyclin-dependent kinase 1) down-regulates the activity of HEXIM1 by phosphorylation.
  Evidence (PMID 22918952; Homo sapiens): Given that Cdk1 phosphorylation promotes Clp1 nucleoplasmic accumulation upon genotoxic stress and Cdk1 phosphorylation inhibits Clp1 activity, Clp1 may be only primed by its nucleolar release but not actually active under these circumstances. In addition, Cdk1 directly phosphorylates Clp1 on TP sites primarily in early mitosis and inhibits Clp1 catalytic activity.